SBML model, repository KevinJChen/cellcollective: T Cell Receptor Signaling (part 2 of 3)

Publication: PMID 17722974

Cellular decisions are determined by complex molecular interaction networks. Large-scale signaling networks are currently being reconstructed, but the kinetic parameters and quantitative data that would allow for dynamic modeling are still scarce. Therefore, computational studies based upon the structure of these networks are of great interest. Here, a methodology relying on a logical formalism is applied to the functional analysis of the complex signaling network governing the activation of T cells via the T cell receptor, the CD4/CD8 co-receptors, and the accessory signaling receptor CD28. Our large-scale Boolean model, which comprises 94 nodes and 123 interactions and is based upon well-established qualitative knowledge from primary T cells, reveals important structural features (e.g., feedback loops and network-wide dependencies) and recapitulates the global behavior of this network for an array of published data on T cell activation in wild-type and knock-out conditions. More importantly, the model predicted unexpected signaling events after antibody-mediated perturbation of CD28 and after genetic knockout of the kinase Fyn that were subsequently experimentally validated. Finally, we show that the logical model reveals key elements and potential failure modes in network functioning and provides candidates for missing links. In summary, our large-scale logical model for T cell activation proved to be a promising in silico tool, and it inspires immunologists to ask new questions. We think that it holds valuable potential in foreseeing the effects of drugs and network modifications.

- ccblr: symbol S_50; in cytosol; initial 0; levels 0-1. Recommended name: E3 ubiquitin-protein ligase CBL
- plcgb: symbol S_51; in cytosol; initial 0; levels 0-1. 1-phosphatidylinositol 4,5-bisphosphate phosphodiesterase gamma-1 UniProt ID: P19174 In this model, represents
- sh3bp2: symbol S_52; in cytosol; initial 0; levels 0-1. SH3-domain binding protein 2 UniProt ID: P78314
- lckr: symbol S_53; in cytosol; initial 0; levels 0-1. This node indicates a reservoir pool of lck. In the case where two pools of a molecule were considered, a?reservoir? was included which was required for both pools. This allows to perform a simultaneous knock-out of both pools. [1].
- itk: symbol S_54; in cytosol; initial 0; levels 0-1. IL2-inducible T-cell kinase Tyrosine-protein kinase ITK/TSK UniProt ID: Q08881 Gene Name: ITK
- cdc42: symbol S_56; in cytosol; initial 0; levels 0-1. cell division cycle 42 (GTP binding protein, 25kDa)
- shp2: symbol S_57; in cytosol; initial 0; levels 0-1. Tyrosine-protein phosphatase non-receptor type 11 UniProt ID: Q06124 Gene Name: PTPN11
- grb2: symbol S_58; in cytosol; initial 0; levels 0-1. Growth factor receptor-bound protein 2 UniProt ID: P62993 Gene Name: GRB2 Gene ID: 2885
- dgk: symbol S_59; in cytosol; initial 0; levels 0-1. There are several different individual diacylglycerol kinases. Diacylglycerol kinase alpha, UniProt ID: P23743 Diacylglycero
- lat: symbol S_60; in cytosol; initial 0; levels 0-1. Linker for Activation of T-cells UniProt ID: O43561 Gene Name: LAT Gene ID: 27040
- card11: symbol S_61; in cytosol; initial 0; levels 0-1. Caspase recruitment domain-containing protein 11 UniProt ID: Q9BXL7
- sos: symbol S_62; in cytosol; initial 0; levels 0-1. SOS1 = son of sevenless homolog 1 (Drosophila) UniProt ID: Q07889 Gene Name: SOS1
- zap70: symbol S_63; in cytosol; initial 0; levels 0-1. zeta-chain (TCR) associated protein kinase 70kDa
- bcat: symbol S_64; in cytosol; initial 0; levels 0-1. Can occur in the cytosol or the mitochondria. Branched-chain-amino-acid aminotransferase, cytosolic, UniProt ID: P54687 Branched-chain-amino-acid aminotransferase, mitochondrial.
- camk4: symbol S_65; in cytosol; initial 0; levels 0-1. Calcium/calmodulin-dependent protein kinase type IV UniProt ID: Q16566
- malt1: symbol S_66; in cytosol; initial 0; levels 0-1. Mucosa-associated lymphoid tissue lymphoma translocation protein 1 UniProt ID: Q9UDY8
- tcrb: symbol S_67; in cytosol; initial 0; levels 0-1. This is an ambiguous node representing a T cell receptor bound to its ligand [1].
- dag: symbol S_68; in cytosol; initial 0; levels 0-1. Diacylglycerol PubChem ID: 6026790
- rac1p1: symbol S_69; in cytosol; initial 0; levels 0-1. Ras-related C3 botulinum toxin substrate 1 UniProt ID: P63000 In this model, rac1p1 represents a
- ship1: symbol S_70; in cytosol; initial 0; levels 0-1
- sre: symbol S_71; in cytosol; initial 0; levels 0-1. Serum response factor UniProt ID: P1183
- tcrlig: symbol S_72; in cytosol; initial 0; levels 0-1. Ligand of T cell receptor (peptide-MHC complex or antibody) There are multiple ligands that bind to the various T cells. Class I peptide-MHC complexes display to and are recognized by CD8+ T cells. Class II peptide MHC co
- cblb: symbol S_73; in cytosol; initial 0; levels 0-1. E3 ubiquitin-protein ligase CBL-B UniProt ID: Q13191 Gene Name: CBLB Gene ID: 868
- rsk: symbol S_74; in cytosol; initial 0; levels 0-1. RPS6KA1 = ribosomal protein S6 kinase, 90kDa, polypeptide 1 UniProt ID: Q15418 Gene Name: RPS6KA1 Gene ID: 6195 RPS6KA2 = ribosomal protein S6 kinase, 90kDa, polypeptide 2
- plcga: symbol S_76; in cytosol; initial 0; levels 0-1. 1-phosphatidylinositol 4,5-bisphosphate phosphodiesterase gamma-1 UniProt ID: P19174 In this model, represents&nb
- pkb: symbol S_77; in cytosol; initial 0; levels 0-1. Uniprot ID: P31749
- ikkab: symbol S_78; in cytosol; initial 0; levels 0-1. Represents kinase subunits alpha and beta: Inhibitor of nuclear factor kappa-B kinase subunit alpha, UniProt ID: O15111 Inhibitor of nuclear factor kappa-B
- calcin: symbol S_79; in cytosol; initial 0; levels 0-1. Calcineurin Heterodimer composed of one catalytic subunit and one regulatory subunit.
- gap: symbol S_80; in cytosol; initial 0; levels 0-1. GTPase-activating protein 1 (GAP1) [fruit fly] UniProt ID: P48423 Gene Name: gap1
- cam: symbol S_81; in cytosol; initial 0; levels 0-1. Calmodulin calcium-binding messenger protein Uniprot ID: P62158
- ccblp2: symbol S_82; in cytosol; initial 0; levels 0-1. Recommended name: E3 ubiquitin-protein ligase CBL
- vav3: symbol S_83; in cytosol; initial 0; levels 0-1. Guanine nucleotide exchange factor VAV3 UniProt ID: Q9UKW4 Gene Name: VAV3
- rasgrp: symbol S_84; in cytosol; initial 0; levels 0-1. RAS guanyl-releasing protein 1 UniProt ID: O95267
- mkk4: symbol S_85; in cytosol; initial 0; levels 0-1. Dual specificity mitogen-activated protein kinase kinase 4 UniProt ID: P45985
- akap79: symbol S_86; in cytosol; initial 0; levels 0-1
- pkcth: symbol S_87; in cytosol; initial 0; levels 0-1. Protein kinase C theta type UniProt ID: Q04759 Gene Name: PKC
- cabin1: symbol S_88; in cytosol; initial 0; levels 0-1. Calcineurin-binding protein cabin-1 UniProt ID: Q9Y6J0
- pip3: symbol S_89; in cytosol; initial 0; levels 0-1. Phosphatidylinositol (3,4,5)-trisphosphate Molecular Formula: C
- cyc1: symbol S_90; in cytosol; initial 0; levels 0-1. Cytochrome c1, heme protein, mitochondrial UniProt ID: P08574
- cre: symbol S_91; in cytosol; initial 0; levels 0-1. Transcription factor cAMP response elements (CRE)
- p27k: symbol S_92; in cytosol; initial 0; levels 0-1. Cyclin-dependent kinase inhibitor 1B UniProt ID: P46527
- bad: symbol S_93; in cytosol; initial 0; levels 0-1. Bcl2 antagonist of cell death Uniprot ID: Q92934 Gene Name: BAD Gene ID: 572
- lckp2: symbol S_95; in cytosol; initial 0; levels 0-1. This node indicates a CD28/TCR-dependent pool of lck [1]. Tyrosine-protein kinase Lck
- pag: symbol S_96; in cytosol; initial 0; levels 0-1. phosphoprotein associated with glycosphingolipid microdomains
- hpk1: symbol S_97; in cytosol; initial 0; levels 0-1. Mitogen-activated protein kinase kinase kinase kinase 1 UniProt ID: Q92918
- fyn: symbol S_98; in cytosol; initial 0; levels 0-1. FYN oncogene related to SRC, FGR, YES
- jun: symbol S_99; in cytosol; initial 0; levels 0-1. Transcription factor AP-1, jun proto-oncogene UniProt ID: P05412 Gene Name: JUN Gene ID: 3725
- raf: symbol S_100; in cytosol; initial 0; levels 0-1
- creb: symbol S_101; in cytosol; initial 0; levels 0-1. cAMP responsive element binding protein 1 Cyclic AMP-responsive element-binding protein 1 UniProt ID: P16220 Gene Name: CREB1

Logical rules
- cd45: level 1 if S_2 = 1; otherwise 0
   inputs: unknown_input (activates)
   Regulation of cd45 is not clear, thus we set an external input to it. Default value is 1. [1].